Possible Homo sapiens genes, matched automatically to the figure's text: LRP5, LRP6, CTNNB1, APC, DKK1

Caption: FZD, frizzled; DVL, dishevelled; APC, adenomatous polyposis coli; CK1, casein kinase 1; AXIN, axis inhibition protein; TCF, T-cell Factor; LEF, lymphoid enhancer binding factor; LRP5/6, low-density lipoprotein receptor-related protein 5/6; DKK1, dickkopf-related protein 1
Paper: Unraveling the Role of the Wnt Pathway in Hepatocellular Carcinoma: From Molecular Mechanisms to Therapeutic Implications. Zixin Liang, et al. J Clin Transl Hepatol. 2025 Apr 28;13(4). PMC11976435, F1
Pathway figure: Wnt/Beta-Catenin signaling pathway
